Target: LINC00313
Organism: Homo sapiens
Identifier: P59037
Protein name: Putative uncharacterized protein encoded by LINC00313

Regulation collected from pathway and interaction resources:
hsa-miR-135a-3p targets the mRNA of LINC00313 [miRTarBase; PMID 35980503]

Intercellular roles and location: intracellular